Organism: Rattus norvegicus

Receptors in cell-cell communication lists:
Calcr (Calcitonin receptor): listed by ConnectomeDB2025; inferred from the human pair; PMID 15692146
Calcrl (Calcitonin gene-related peptide type 1 receptor): listed by ConnectomeDB2025; PMID 27784654
Ramp1 (Receptor activity-modifying protein 1): listed by ConnectomeDB2025; PMID 15692146, 18599553, 27784654, 9620797
Ramp3 (Receptor activity-modifying protein 3): listed by ConnectomeDB2025; PMID 15692146, 18599553, 26423127

Ligand: Calcb
Protein name: Calcitonin gene-related peptide 2